4-phenylbenzoic acid
Rattus norvegicus, Comparative Toxicogenomics Database, MeSH C035132

4-phenylbenzoic acid results in decreased activity of protein:
- Aldh1a2 (PMID 12547725)
